Atropine (part 2 of 2)
Rattus norvegicus, Comparative Toxicogenomics Database, MeSH D001285

- [Ketamine co-treated with Midazolam co-treated with Valproic Acid] inhibits the reaction [[Sarin co-treated with [Atropine co-treated with trimethylene-bis(4-hydroxyiminomethylpyridinium)]] results in increased positive regulation of astrocyte activation], in Frontal Lobe (PMID 33823148)
- [Ketamine co-treated with Midazolam co-treated with Valproic Acid] inhibits the reaction [[Sarin co-treated with [Atropine co-treated with trimethylene-bis(4-hydroxyiminomethylpyridinium)]] results in increased positive regulation of astrocyte activation], in Piriform Cortex (PMID 33823148)
- [Ketamine co-treated with Midazolam co-treated with Valproic Acid] inhibits the reaction [[Sarin co-treated with [Atropine co-treated with trimethylene-bis(4-hydroxyiminomethylpyridinium)]] results in increased positive regulation of astrocyte activation], in Thalamus (PMID 33823148)
- [Ketamine co-treated with Midazolam co-treated with Valproic Acid] inhibits the reaction [[Sarin co-treated with [Atropine co-treated with trimethylene-bis(4-hydroxyiminomethylpyridinium)]] results in increased positive regulation of astrocyte activation], in CA1 Region, Hippocampal (PMID 33823148)
- [Ketamine co-treated with Midazolam co-treated with Valproic Acid] inhibits the reaction [[Sarin co-treated with [Atropine co-treated with trimethylene-bis(4-hydroxyiminomethylpyridinium)]] results in increased positive regulation of astrocyte activation], in CA3 Region, Hippocampal (PMID 33823148)
- [Sarin co-treated with [Atropine co-treated with trimethylene-bis(4-hydroxyiminomethylpyridinium)]] results in increased positive regulation of astrocyte activation, in Frontal Lobe (PMID 33823148)
- [Sarin co-treated with [Atropine co-treated with trimethylene-bis(4-hydroxyiminomethylpyridinium)]] results in increased positive regulation of astrocyte activation, in Piriform Cortex (PMID 33823148)
- [Sarin co-treated with [Atropine co-treated with trimethylene-bis(4-hydroxyiminomethylpyridinium)]] results in increased positive regulation of astrocyte activation, in Thalamus (PMID 33823148)
- [Sarin co-treated with [Atropine co-treated with trimethylene-bis(4-hydroxyiminomethylpyridinium)]] results in increased positive regulation of astrocyte activation, in CA1 Region, Hippocampal (PMID 33823148)
- [Sarin co-treated with [Atropine co-treated with trimethylene-bis(4-hydroxyiminomethylpyridinium)]] results in increased positive regulation of astrocyte activation, in CA3 Region, Hippocampal (PMID 33823148)
- [Atropine co-treated with Ketamine] results in increased positive regulation of corticosterone secretion, in Blood (PMID 26205086)
- Atropine inhibits the reaction [clothianidin results in increased positive regulation of dopamine secretion], in Corpus Striatum (PMID 31479693)
- Atropine inhibits the reaction [corvitin results in increased positive regulation of gastric acid secretion], in Stomach (PMID 26040035)
- Atropine results in increased positive regulation of inhibitory postsynaptic potential, in CA1 Region, Hippocampal, Pyramidal Cells (PMID 35137321)
- [Ketamine co-treated with Midazolam co-treated with Valproic Acid] inhibits the reaction [[Sarin co-treated with [Atropine co-treated with trimethylene-bis(4-hydroxyiminomethylpyridinium)]] results in increased positive regulation of neuron death], in Frontal Lobe (PMID 33823148)
- [Ketamine co-treated with Midazolam co-treated with Valproic Acid] inhibits the reaction [[Sarin co-treated with [Atropine co-treated with trimethylene-bis(4-hydroxyiminomethylpyridinium)]] results in increased positive regulation of neuron death], in Piriform Cortex (PMID 33823148)
- [Ketamine co-treated with Midazolam co-treated with Valproic Acid] inhibits the reaction [[Sarin co-treated with [Atropine co-treated with trimethylene-bis(4-hydroxyiminomethylpyridinium)]] results in increased positive regulation of neuron death], in Thalamus (PMID 33823148)
- [Ketamine co-treated with Midazolam co-treated with Valproic Acid] inhibits the reaction [[Sarin co-treated with [Atropine co-treated with trimethylene-bis(4-hydroxyiminomethylpyridinium)]] results in increased positive regulation of neuron death], in CA1 Region, Hippocampal (PMID 33823148)
- [Ketamine co-treated with Midazolam co-treated with Valproic Acid] inhibits the reaction [[Sarin co-treated with [Atropine co-treated with trimethylene-bis(4-hydroxyiminomethylpyridinium)]] results in increased positive regulation of neuron death], in CA3 Region, Hippocampal (PMID 33823148)
- Midazolam inhibits the reaction [[Sarin co-treated with [Atropine co-treated with trimethylene-bis(4-hydroxyiminomethylpyridinium)]] results in increased positive regulation of neuron death], in Frontal Lobe (PMID 33823148)
- Midazolam inhibits the reaction [[Sarin co-treated with [Atropine co-treated with trimethylene-bis(4-hydroxyiminomethylpyridinium)]] results in increased positive regulation of neuron death], in Piriform Cortex (PMID 33823148)
- Midazolam inhibits the reaction [[Sarin co-treated with [Atropine co-treated with trimethylene-bis(4-hydroxyiminomethylpyridinium)]] results in increased positive regulation of neuron death], in Thalamus (PMID 33823148)
- Midazolam inhibits the reaction [[Sarin co-treated with [Atropine co-treated with trimethylene-bis(4-hydroxyiminomethylpyridinium)]] results in increased positive regulation of neuron death], in CA1 Region, Hippocampal (PMID 33823148)
- Midazolam inhibits the reaction [[Sarin co-treated with [Atropine co-treated with trimethylene-bis(4-hydroxyiminomethylpyridinium)]] results in increased positive regulation of neuron death], in CA3 Region, Hippocampal (PMID 33823148)
- Obidoxime Chloride inhibits the reaction [[Paraoxon co-treated with pralidoxime co-treated with Atropine] results in decreased positive regulation of neuron death], in Dentate Gyrus, Neurons (PMID 26751814)
- Obidoxime Chloride inhibits the reaction [[Paraoxon co-treated with pralidoxime co-treated with Atropine] results in decreased positive regulation of neuron death], in Temporal Lobe, Neurons (PMID 26751814)
- Obidoxime Chloride inhibits the reaction [[Paraoxon co-treated with pralidoxime co-treated with Atropine] results in decreased positive regulation of neuron death], in Corticomedial Nuclear Complex, Neurons (PMID 26751814)
- Obidoxime Chloride inhibits the reaction [[Paraoxon co-treated with pralidoxime co-treated with Atropine] results in decreased positive regulation of neuron death], in Somatosensory Cortex, Neurons (PMID 26751814)
- Obidoxime Chloride inhibits the reaction [[Paraoxon co-treated with pralidoxime co-treated with Atropine] results in decreased positive regulation of neuron death], in Midline Thalamic Nuclei, Neurons (PMID 26751814)
- [Paraoxon co-treated with pralidoxime co-treated with Atropine] results in decreased positive regulation of neuron death, in Dentate Gyrus, Neurons (PMID 26751814)
- [Paraoxon co-treated with pralidoxime co-treated with Atropine] results in decreased positive regulation of neuron death, in Temporal Lobe, Neurons (PMID 26751814)
- [Paraoxon co-treated with pralidoxime co-treated with Atropine] results in decreased positive regulation of neuron death, in Corticomedial Nuclear Complex, Neurons (PMID 26751814)
- [Paraoxon co-treated with pralidoxime co-treated with Atropine] results in decreased positive regulation of neuron death, in Somatosensory Cortex, Neurons (PMID 26751814)
- [Paraoxon co-treated with pralidoxime co-treated with Atropine] results in decreased positive regulation of neuron death, in Midline Thalamic Nuclei, Neurons (PMID 26751814)
- [Sarin co-treated with [Atropine co-treated with trimethylene-bis(4-hydroxyiminomethylpyridinium)]] results in increased positive regulation of neuron death, in Frontal Lobe (PMID 33823148)
- [Sarin co-treated with [Atropine co-treated with trimethylene-bis(4-hydroxyiminomethylpyridinium)]] results in increased positive regulation of neuron death, in Piriform Cortex (PMID 33823148)
- [Sarin co-treated with [Atropine co-treated with trimethylene-bis(4-hydroxyiminomethylpyridinium)]] results in increased positive regulation of neuron death, in Thalamus (PMID 33823148)
- [Sarin co-treated with [Atropine co-treated with trimethylene-bis(4-hydroxyiminomethylpyridinium)]] results in increased positive regulation of neuron death, in CA1 Region, Hippocampal (PMID 33823148)
- [Sarin co-treated with [Atropine co-treated with trimethylene-bis(4-hydroxyiminomethylpyridinium)]] results in increased positive regulation of neuron death, in CA3 Region, Hippocampal (PMID 33823148)
- Atropine inhibits the reaction [Acetylcholine results in decreased positive regulation of potassium ion export across plasma membrane], in Umbilical Veins, Muscle, Smooth, Vascular, Cells, Cultured (PMID 27421582)
- Atropine inhibits the reaction [Acetylcholine results in increased positive regulation of small intestine smooth muscle contraction], in Ileum (PMID 24459472)
- Atropine inhibits the reaction [nothofagin results in increased positive regulation of urine volume] (PMID 28284659)
- Atropine inhibits the reaction [Acetylcholine results in increased positive regulation of vasoconstriction], in Umbilical Veins (PMID 27421582)
- Atropine inhibits the reaction [[Dichlorvos affects potassium ion homeostasis] which results in increased abundance of Potassium], in Liver (PMID 39733793)
- [Ketamine co-treated with Midazolam co-treated with Valproic Acid] inhibits the reaction [[Sarin co-treated with [Atropine co-treated with trimethylene-bis(4-hydroxyiminomethylpyridinium)]] results in increased prostaglandin production involved in inflammatory response], in Brain (PMID 33823148)
- [Ketamine co-treated with Midazolam co-treated with Valproic Acid] inhibits the reaction [[[Sarin co-treated with [Atropine co-treated with trimethylene-bis(4-hydroxyiminomethylpyridinium)]] results in increased prostaglandin production involved in inflammatory response] which results in increased abundance of Dinoprostone], in Brain (PMID 33823148)
- Midazolam inhibits the reaction [[Sarin co-treated with [Atropine co-treated with trimethylene-bis(4-hydroxyiminomethylpyridinium)]] results in increased prostaglandin production involved in inflammatory response], in Brain (PMID 33823148)
- Midazolam inhibits the reaction [[[Sarin co-treated with [Atropine co-treated with trimethylene-bis(4-hydroxyiminomethylpyridinium)]] results in increased prostaglandin production involved in inflammatory response] which results in increased abundance of Dinoprostone], in Brain (PMID 33823148)
- [Sarin co-treated with [Atropine co-treated with trimethylene-bis(4-hydroxyiminomethylpyridinium)]] results in increased prostaglandin production involved in inflammatory response, in Brain (PMID 33823148)
- [[Sarin co-treated with [Atropine co-treated with trimethylene-bis(4-hydroxyiminomethylpyridinium)]] results in increased prostaglandin production involved in inflammatory response] which results in increased abundance of Dinoprostone, in Brain (PMID 33823148)
- Atropine inhibits the reaction [Dichlorvos results in decreased P-type sodium:potassium-exchanging transporter activity], in Liver (PMID 39733793)
- Atropine affects the reaction [Phenylephrine results in increased regulation of blood pressure], in Blood Vessels (PMID 10226855)
- Atropine inhibits the reaction [Nicotine results in decreased regulation of blood pressure], in Kidney, Blood Vessels (PMID 18533147)
- Atropine inhibits the reaction [Tacrine results in increased regulation of blood pressure], in Cardiovascular System (PMID 11150921)
- Atropine promotes the reaction [Norepinephrine results in increased regulation of blood pressure], in Cardiovascular System (PMID 4348181)
- Atropine promotes the reaction [Phenylephrine results in increased regulation of blood pressure], in Cardiovascular System (PMID 3525850)
- Mecamylamine promotes the reaction [Atropine inhibits the reaction [Tacrine results in increased regulation of blood pressure]], in Cardiovascular System (PMID 11150921)
- Atropine affects regulation of heart rate, in Heart (PMID 10226855)
- Atropine affects the reaction [Phenylephrine affects regulation of heart rate], in Heart (PMID 10226855)
- Atropine inhibits the reaction [Hydralazine results in decreased regulation of heart rate], in Heart (PMID 3675083)
- Atropine results in increased regulation of heart rate, in Heart (PMID 19675280)
- Atropine inhibits the reaction [Carbachol results in increased renal sodium excretion], in Locus Coeruleus (PMID 2385627)
- Atropine inhibits the reaction [Norepinephrine results in increased renal sodium excretion], in Cerebral Ventricles (PMID 21732)
- Atropine inhibits the reaction [[2-Amino-5-phosphonovalerate co-treated with Picrotoxin] affects response to electrical stimulus], in Hippocampus (PMID 35137321)
- [Ketamine co-treated with Midazolam co-treated with Valproic Acid] inhibits the reaction [[Sarin co-treated with [Atropine co-treated with trimethylene-bis(4-hydroxyiminomethylpyridinium)]] results in decreased response to psychosocial stress] (PMID 33823148)
- Midazolam inhibits the reaction [[Sarin co-treated with [Atropine co-treated with trimethylene-bis(4-hydroxyiminomethylpyridinium)]] results in decreased response to psychosocial stress] (PMID 33823148)
- [Sarin co-treated with [Atropine co-treated with trimethylene-bis(4-hydroxyiminomethylpyridinium)]] results in decreased response to psychosocial stress (PMID 33823148)
- [Atropine co-treated with asoxime chloride] results in decreased response to toxic substance, in Body Regions (PMID 30682440)
- [[Atropine co-treated with asoxime chloride] results in decreased response to toxic substance] which results in decreased susceptibility to Soman, in Body Regions (PMID 30682440)
- [Atropine co-treated with trimethylene-bis(4-hydroxyiminomethylpyridinium)] results in decreased response to toxic substance, in Tissues (PMID 33823148)
- [[Atropine co-treated with trimethylene-bis(4-hydroxyiminomethylpyridinium)] results in decreased response to toxic substance] which results in decreased susceptibility to Sarin, in Tissues (PMID 33823148)
- Atropine promotes the reaction [Memantine results in decreased response to toxic substance], in Body Regions (PMID 30682440)
- Atropine promotes the reaction [[Memantine results in decreased response to toxic substance] which results in decreased susceptibility to Soman], in Body Regions (PMID 30682440)
- Atropine results in decreased response to toxic substance, in Body Regions (PMID 30682440)
- [Atropine results in decreased response to toxic substance] which results in decreased susceptibility to Soman, in Body Regions (PMID 30682440)
- Atropine results in increased response to xenobiotic stimulus, in Body Regions (PMID 30682440)
- [Atropine results in increased response to xenobiotic stimulus] which results in increased susceptibility to Memantine, in Body Regions (PMID 30682440)
- [[Memantine co-treated with Physostigmine] results in increased response to xenobiotic stimulus] results in increased susceptibility to [Atropine co-treated with asoxime chloride], in Body Regions (PMID 30682440)
- [[Memantine co-treated with Physostigmine] results in increased response to xenobiotic stimulus] which results in increased susceptibility to Atropine, in Body Regions (PMID 30682440)
- [[Memantine co-treated with Pyridostigmine Bromide] results in increased response to xenobiotic stimulus] results in increased susceptibility to [Atropine co-treated with asoxime chloride], in Body Regions (PMID 30682440)
- [[Memantine co-treated with Pyridostigmine Bromide] results in increased response to xenobiotic stimulus] which results in increased susceptibility to Atropine, in Body Regions (PMID 30682440)
- [Memantine results in increased response to xenobiotic stimulus] results in increased susceptibility to [Atropine co-treated with asoxime chloride], in Body Regions (PMID 30682440)
- [Memantine results in increased response to xenobiotic stimulus] results in increased susceptibility to [Atropine co-treated with asoxime chloride co-treated with Diazepam], in Body Regions (PMID 30682440)
- [Memantine results in increased response to xenobiotic stimulus] which results in increased susceptibility to Atropine, in Body Regions (PMID 30682440)
- [Physostigmine affects response to xenobiotic stimulus] affects the susceptibility to [Atropine co-treated with asoxime chloride], in Body Regions (PMID 30682440)
- [Physostigmine affects response to xenobiotic stimulus] which results in increased susceptibility to Atropine, in Body Regions (PMID 30682440)
- [[Physostigmine co-treated with Pyridostigmine Bromide] results in increased response to xenobiotic stimulus] which results in increased susceptibility to Atropine, in Body Regions (PMID 30682440)
- [Pyridostigmine Bromide affects response to xenobiotic stimulus] affects the susceptibility to [Atropine co-treated with asoxime chloride], in Body Regions (PMID 30682440)
- [Pyridostigmine Bromide affects response to xenobiotic stimulus] which results in increased susceptibility to Atropine, in Body Regions (PMID 30682440)
- Atropine inhibits the reaction [Acetylcholine results in increased smooth muscle contraction], in Lung (PMID 28743514)
- Atropine inhibits the reaction [Acetylcholine results in increased smooth muscle contraction], in Urinary Bladder, Muscle, Smooth (PMID 35498220)
- Atropine inhibits the reaction [cyclohexyl methylphosphonofluoridate promotes the reaction [Acetylcholine results in increased smooth muscle contraction]], in Lung (PMID 28743514)
- Atropine inhibits the reaction [ethylparaoxon promotes the reaction [Acetylcholine results in increased smooth muscle contraction]], in Lung (PMID 28743514)
- Atropine inhibits the reaction [lead acetate inhibits the reaction [Acetylcholine results in increased smooth muscle contraction]], in Urinary Bladder, Muscle, Smooth (PMID 35498220)
- Atropine inhibits the reaction [VX-agent promotes the reaction [Acetylcholine results in increased smooth muscle contraction]], in Lung (PMID 28743514)
- Atropine inhibits the reaction [[Dichlorvos affects sodium ion homeostasis] which results in increased abundance of Sodium], in Liver (PMID 39733793)
- Atropine inhibits the reaction [Dichlorvos results in decreased superoxide dismutase activity], in Liver (PMID 39733793)
- Atropine inhibits the reaction [[Dichlorvos affects triglyceride metabolic process] which results in decreased abundance of Triglycerides], in Liver (PMID 39733793)
- Atropine inhibits the reaction [Cocaine results in increased vasoconstriction], in Cardiovascular System (PMID 12730277)
- Atropine inhibits the reaction [naringenin inhibits the reaction [Phenylephrine results in increased vasoconstriction]], in Aorta (PMID 34411564)
- Atropine inhibits the reaction [Acetylcholine results in increased vasodilation], in Carotid Arteries (PMID 1974660)
- Atropine results in decreased vasodilation, in Gastric Mucosa (PMID 47292)
- Atropine inhibits the reaction [Sarin results in decreased visual perception], in Pupil (PMID 28903494)
- Atropine inhibits the reaction [VX-agent results in decreased visual perception], in Pupil (PMID 28903494)
- [Trimedoxime co-treated with Atropine] inhibits the reaction [Sarin results in decreased visual perception], in Pupil (PMID 28903494)
